MNXR156505: Lipopolysaccharide with a very long O-antigenconsisting of 15 repeat unitsgroup O:39 export

Reaction: Periplasmic lipopolysaccharide group O:39 with a very long O antigen polysaccharide [side 1] = Periplasmic lipopolysaccharide group O:39 with a very long O antigen polysaccharide [side 2]
Mass and charge balanced. Transport between compartments.
Compounds:
- Periplasmic lipopolysaccharide group O:39 with a very long O antigen polysaccharide (MNXM1092119; biggM:LPS39_VL)

The same reaction in each source database:
- BiGG EX_LPS39_VL_e (Lipopolysaccharide with a very long O-antigenconsisting of 15 repeat unitsgroup O:39 export): Periplasmic lipopolysaccharide group O:39 with a very long O antigen polysaccharide [model boundary] = Periplasmic lipopolysaccharide group O:39 with a very long O antigen polysaccharide [extracellular]
- BiGG LPS39TVL (Lipopolysaccharide with very long O-antigen consisting of 100 repeat units group O:39 lpt translocase via ATP binding cassette): Periplasmic lipopolysaccharide group O:39 with a very long O antigen polysaccharide [extracellular] = Periplasmic lipopolysaccharide group O:39 with a very long O antigen polysaccharide [periplasm]
